Exchange in Escherichia coli str. K-12 substr. W3110
Subsystem of iY75_1357, a genome-scale metabolic model of Escherichia coli str. K-12 substr. W3110. It holds 4 reactions and 5 genes.

reaction | equation | compartment | EC | gene rule | PMID
SLCYSS: O-acetyl-L-serine sulfhydrylase | O-Acetyl-L-serine + Thiosulfate → Acetate + S-Sulfo-L-cysteine | cytosol | 2.5.1.47 | cysM | -
GTHPi_copy2: Glutathione peridoxase | 2 Reduced glutathione + Hydrogen peroxide → Oxidized glutathione + 2 H2O | cytosol | 1.11.1.9 | btuE | -
AGMPTRCtpp: Agmatine/putrescine antiporter (periplasm) | Agmatine [periplasm] + Putrescine [cytosol] ⇌ Agmatine [cytosol] + Putrescine [periplasm] | several | - | Y7U_RS02985 | -
DGUNC: Diguanylate cyclase | 2 GTP → Cyclic diguanosine monophosphate + 2 Diphosphate | cytosol | - | Y7U_RS07955 or Y7U_RS07950 | -